GORASP2: pathway-derived functional interactions
Reactome functional interaction network. Organism: Homo sapiens.

- GORASP2 is acted on by [expression control] E2F1.
- GORASP2 is functionally linked, without direction, to [same complex] BLZF1, RAB2A.
- GORASP2 is functionally linked, without direction, to [same reaction] GOLGA2, GORASP1, PLK1, RAB1A.